Ortholog: CCAAT/enhancer binding protein (C/EBP), invertebrate
KEGG ortholog K10052
Symbol: CEBPN

Functional classification:
* KEGG Orthology (KO) > Brite Hierarchies > Protein families: genetic information processing > Transcription factors
* Transcription factors > Eukaryotic type > Basic leucine zipper (bZIP) > C/EBP-like factors

Genes in model organisms:
* Drosophila melanogaster (fruit fly): slbo
